pucRJKLM
Bacillus subtilis 168, DBTBS 4.1

Genes; Synonyms; Direction; Genome position; function, COG ID and conserved groups, where given
pucR; yunI; +; 3328762..3330357; COG2508TQ
pucJ; yunJ; +; 3330502..3331851; COG2233F
pucK; yunK; +; 3331857..3333149; COG2233F
pucL; yunL; +; 3333162..3334646; COG3648Q
pucM; yunM; +; 3334646..3334990; COG2351R
Operon evidence: Northern blotting (6.2 kb transcript)
Reference: Yoshida K, et al. (2003), Beier L, et al. (2002)
Comments: Internal promoter in front of pucJ, leading to a 4.6 kb transcript. Whereas Beier et al. assumed that pucR is transcribed monocistronically, the Northern blotting experiment by Yoshida et al. showed a pucRJKLM transcript.
Binding factor
Regulation; Location; Absolute position; Binding seq.(cis-element); Experimental evidence
PucR; Positive; -96:-68; 3330379..3330407; AAACGAATCGTTTTTCGTCACTTTCAGCA
Beier L, et al. (2002): DP
SigA; Promoter; -40:+6; 3330435..3330480; ATCCAATGACACCCCTCGACCGGAACGATATTATGTTACTAAAGTT
Beier L, et al. (2002): PE HM
TnrA; Positive; -113:-97; 3330362..3330378; TGTTACATTTTCTTACA
Yoshida K, et al. (2003): AR HM GS
Terminator sequence; Absolute position; Position from stop codon; Free energy [kcal/mol]
Downstream of
AGGAAGCCCGCCTCACCGGCGGGCTTCTTTTTGCACTTC >>>>>>> <<<<<<<
pucM
